epinecidin-1, Epinephelus coioides
Homo sapiens, Comparative Toxicogenomics Database, MeSH C521392

Epinecidin-1, Epinephelus coioides results in increased phosphorylation of protein:
- H2AX (PMID 31758921)

Epinecidin-1, Epinephelus coioides results in decreased expression of protein:
- NFKBIA (PMID 31758921)

Epinecidin-1, Epinephelus coioides results in increased secretion of protein:
- PPIA (PMID 31758921)

Interactions in context:
- [necrostatin-1 co-treated with epinecidin-1, Epinephelus coioides] affects the expression of CAPN5 mRNA (PMID 19007829)
- [necrostatin-1 co-treated with epinecidin-1, Epinephelus coioides] affects the expression of CASP3 mRNA (PMID 19007829)
- 3-(4-methylphenylsulfonyl)-2-propenenitrile promotes the reaction [epinecidin-1, Epinephelus coioides results in increased phosphorylation of H2AX protein] (PMID 31758921)
- TEMPOL-H inhibits the reaction [epinecidin-1, Epinephelus coioides results in increased phosphorylation of H2AX protein] (PMID 31758921)
- 3-(4-methylphenylsulfonyl)-2-propenenitrile promotes the reaction [epinecidin-1, Epinephelus coioides results in increased secretion of PPIA protein] (PMID 31758921)
- TEMPOL-H inhibits the reaction [epinecidin-1, Epinephelus coioides results in increased secretion of PPIA protein] (PMID 31758921)

Effects on cell and tissue processes:
- 3-(4-methylphenylsulfonyl)-2-propenenitrile promotes the reaction [epinecidin-1, Epinephelus coioides results in decreased cellular metabolic process], in Astrocytes, Cell Line, Tumor (PMID 31758921)
- epinecidin-1, Epinephelus coioides results in decreased cellular metabolic process, in Astrocytes, Cell Line, Tumor (PMID 31758921)
- epinecidin-1, Epinephelus coioides results in decreased cellular metabolic process, in A549 Cells (PMID 19007829)
- epinecidin-1, Epinephelus coioides results in decreased cellular metabolic process, in HeLa Cells (PMID 19007829)
- epinecidin-1, Epinephelus coioides results in decreased cellular metabolic process, in Hep G2 Cells (PMID 19007829)
- epinecidin-1, Epinephelus coioides results in decreased cellular metabolic process, in Connective Tissue, Cell Line, Tumor (PMID 19007829)
- epinecidin-1, Epinephelus coioides results in decreased cellular metabolic process, in Hepatocytes, Cell Line, Tumor (PMID 19007829)
- epinecidin-1, Epinephelus coioides results in decreased cellular metabolic process, in U937 Cells (PMID 19007829)
- epinecidin-1, Epinephelus coioides results in decreased cellular metabolic process, in Kidney, Cell Line (PMID 19007829)
- GSK872 inhibits the reaction [epinecidin-1, Epinephelus coioides results in decreased cellular metabolic process], in Astrocytes, Cell Line, Tumor (PMID 31758921)
- necrostatin-1 inhibits the reaction [epinecidin-1, Epinephelus coioides results in decreased cellular metabolic process], in Astrocytes, Cell Line, Tumor (PMID 31758921)
- TEMPOL-H inhibits the reaction [epinecidin-1, Epinephelus coioides results in decreased cellular metabolic process], in Astrocytes, Cell Line, Tumor (PMID 31758921)
- epinecidin-1, Epinephelus coioides results in increased cellular response to DNA damage stimulus, in Astrocytes, Cell Line, Tumor (PMID 31758921)
- epinecidin-1, Epinephelus coioides results in increased cytolysis, in Kidney, Cell Line (PMID 19007829)
- epinecidin-1, Epinephelus coioides results in increased cytolysis, in Connective Tissue, Cell Line, Tumor (PMID 19007829)
- epinecidin-1, Epinephelus coioides results in increased necrotic cell death, in Astrocytes, Cell Line, Tumor (PMID 31758921)
- [epinecidin-1, Epinephelus coioides results in increased necrotic cell death] which results in increased uptake of Propidium, in Astrocytes, Cell Line, Tumor, Cell Nucleus (PMID 31758921)
- 3-(4-methylphenylsulfonyl)-2-propenenitrile promotes the reaction [epinecidin-1, Epinephelus coioides results in increased reactive oxygen species biosynthetic process], in Astrocytes, Cell Line, Tumor, Intracellular Space (PMID 31758921)
- epinecidin-1, Epinephelus coioides results in increased reactive oxygen species biosynthetic process, in Astrocytes, Cell Line, Tumor, Intracellular Space (PMID 31758921)
- epinecidin-1, Epinephelus coioides affects regulation of mitochondrial membrane potential, in Astrocytes, Cell Line, Tumor, Mitochondrial Membranes (PMID 31758921)
